Organism: Homo sapiens

Regulation collected from pathway and interaction resources:
- YWHAZ (14-3-3 protein zeta/delta) inhibits [this gene product] [SPIKE, Wang; PMID 15161933]
- Signalling regulators without a cited paper, each activates [this gene product]: ATM, ATR, TREX1 [Wang]
- FOXO1 (Forkhead box protein O1) induces transcription of [this gene product] [TFactS; PMID 15632117]
- Binding partners, no direction known: DNAJC7 [HPRD, SPIKE; PMID 11573955, 16189514]; HDAC1 [HPRD, Lit-BM-17, SPIKE; PMID 10846170, 16189514]; RAD1 [BioGRID, Cui2007, HINT, HPRD, IntAct, Lit-BM-17, Wang; PMID 15122316, 10359610, 10777662, 11944979, 14624239, 19446481, 19464297, 19535328, 31776186, 33961781, 35271311, 35819203, 36841485, 38354779, 20847938, 26186194, 9872989]; RAD17 [HINT, HPRD, SPIKE, Wang; PMID 12578958, 19535328, 27387238, 33961781, 35271311, 10884395, 16189514]; RAD9A [Cui2007, HINT, HPRD, HuRI, IntAct, Lit-BM-17, SPIKE, Wang; PMID 10359610, 10777662, 11573955, 11907025, 14611806, 14624239, 15314187, 15897895, 19446481, 19464297, 19535328, 26088138, 31776186, 33961781, 35271311, 35819203, 36841485, 38354779, 9872989, 32296183, 11994305, 26186194, 16189514]; RPA1 [HPRD, Wang; PMID 15897895]; RPA2 [HPRD, Wang; PMID 15897895]

Intercellular roles and location: intracellular

Target: HUS1
Identifier: O60921
Protein name: Checkpoint protein HUS1